A KEGG ortholog group

[Functional classification]
  KEGG Orthology (KO) > Brite Hierarchies > Protein families: genetic information processing > Transcription machinery
  KEGG Orthology (KO) > Brite Hierarchies > Protein families: genetic information processing > Ribosome biogenesis
  Transcription machinery > Prokaryotic type > Bacterial type > Other transcription-related factors > RNA polymerase-associated proteins
  Ribosome biogenesis > Prokaryotic type > rRNA transcription factors

Name of this ortholog: transcription termination/antitermination protein NusA
KEGG ortholog K02600
Symbol: nusA

[Genes in model organisms]
  Escherichia coli K-12 MG1655: nusA
  Bacillus subtilis subsp. subtilis 168: nusA
  Mycobacterium tuberculosis H37Rv: nusA
  Pseudomonas aeruginosa PAO1: nusA
  Synechocystis sp. PCC 6803: nusA

[Cross-references]
  COG: COG0195
  GO: 0006353

[References]
  Prasch S et al. RNA-binding specificity of E. coli NusA. Nucleic Acids Res 37:4736-42 (2009) doi:10.1093/nar/gkp452
  Qayyum MZ et al. Transcription Elongation Factor NusA Is a General Antagonist of Rho-dependent Termination in Escherichia coli. J Biol Chem 291:8090-108 (2016) doi:10.1074/jbc.M115.701268
